# PGA1, Pga1p (Saccharomyces cerevisiae S288c)

Lipid-related gene in the LIPID MAPS Proteome Database (LMP007112). Gene ID 855564. UniProt P53896.

Synonyms: -
Alternate names: Pga1p
Function: Essential component of the GPI mannosyltransferase 2 complex. Responsible for the transfer of the second mannose to the glycosylphosphatidylinositol during GPI precursor assembly. {ECO:0000269 PubMed:17615295}.
Pathway: Glycolipid biosynthesis; glycosylphosphatidylinositol- anchor biosynthesis.
Subcellular Location: Endoplasmic reticulum membrane {ECO:0000269 PubMed:14562095, ECO:0000269 PubMed:17615295}; Single-pass membrane protein {ECO:0000269 PubMed:14562095, ECO:0000269 PubMed:17615295}.
Subunit: Part of the GPI mannosyltransferase 2 complex composed of GPI18 and PGA1.
GO function: mannosyltransferase activity (IMP)
GO process: GPI anchor biosynthetic process (IMP); mannosylation (IMP)
GO component: integral component of endoplasmic reticulum membrane (IDA); mannosyltransferase complex (IGI)
Domains: GPI-Mannosyltransferase II co-activator, Pga1